Caption: Activation of FXR by natural or synthetic ligands decreases bile acid production and increases lipid and glucose metabolism. For the bile acid pathway, FGF19 is upregulated and CYP7A1 downregulated, which in turn causes a decrease of bile acid synthesis. Activation of FXR also increases SHP, which decreases SREBP1c, PEPCK, and G6Pase, causing an increase in lipid metabolism and glucose metabolism. Figure created with BioRender (accessed on 7 February 2022).
Paper: Emerging Role of Nuclear Receptors for the Treatment of NAFLD and NASH. Ryan D. Welch, et al. Metabolites. 2022 Mar;12(3):238. PMC8953348, F3
Pathway figure: Emerging Role of Nuclear Receptors for the Treatment of NAFLD and NASH
